L-Proline_biomass (cpd29812) in ModelSEED biochemistry

Formed in:
- L-Prolyl-tRNA(Pro) <=> tRNA(Pro) + L-Proline_biomass (rxn31126)
- L-Proline <=> L-Proline_biomass (rxn34287)